SPR2 (SGD:S000005740)
GO-CAM causal activity model. Organism: Saccharomyces cerevisiae S288C.

Annotated activities:
- SPR2 has no recorded molecular function [GO_REF:0000015]
- SPR2 has no recorded biological process [GO_REF:0000015]
Other statements:
- SPR2 (located in fungal-type cell wall) [PMID 10383953]
- SPR2 (located in fungal-type vacuole) [PMID 26928762]